A drug

[Properties]
Component: Ephedra herb, Apricot kernel, Cinnamon bark, Glycyrrhiza

[Efficacy]
Analgesic, Antiasthmatic, Antipyretic, Antirheumatic

[Class]
Respiratory system agent
DG03282  Ephedrine-containing preparation

Name of this drug: Maoto extract (JP19)
KEGG drug D07042
Also called: Maoto

[Classification]
Therapeutic category of drugs in Japan > 5  Crude drugs and Chinese medicine formulations > 52  Traditional Chinese medicines > 520  Traditional Chinese medicines > 5200  Traditional Chinese medicines
Classification of Japanese OTC drugs > Kampo preparations > 78 Kampo formulas (210 formulas)
Risk category of Japanese OTC drugs > Second-class OTC drugs > TCM formulas > Maoto
Traditional Chinese Medicine in Japan > Formulas > Diaphoretic formulas > Diaphoretic dformulas pungent in flavor and warm in property
Drug groups > Respiratory system agent > DG03282  Ephedrine-containing preparation
Drugs listed in the Japanese Pharmacopoeia > Crude drugs

[Comment]
Therapeutic category: 5200
Product: D07042<JP>

[Cross-references]
PubChem: 51091384
